Camk2-Dlg4-Mpdz-Syngap1 complex
Organism: Rattus norvegicus
Source: CORUM 5.0

Subunits:
1. Camk2a
2. Camk2b
3. Dlg4
4. Mpdz
5. Syngap1